ZSCAN5C (Homo sapiens): relations recorded in Comparative Toxicogenomics Database

ZSCAN5C is affected by (+)-catechin [PMID 24763279]; potassium chromate [PMID 22714537].